AAGAB (Homo sapiens): relations recorded in Comparative Toxicogenomics Database
This database curates links between chemicals and genes. Its gene-to-gene pairs are inferred by rule, often only because both genes are linked to the same chemical, so the cited papers may not show a direct effect.

AAGAB has its expression controlled by NAT10 [PMID 35877022]; NOG [PMID 27188386].
AAGAB has its state changed by AQP7 [PMID 11972053, 32406909]; AQP9 [PMID 11972053, 19341753, 32406909]; AS3MT [PMID 28537708, 32406909]; CTSL [PMID 23968587, 32406909]; GSTO1 [PMID 16930657, 32406909]; OGA; PNP [PMID 12928150, 19248796, 32406909]; SLCO1B1 [PMID 16479312, 32406909].
AAGAB is affected by Arsenic [PMID 25304211]; Resveratrol [PMID 23557933]; aristolochic acid A [PMID 33212167]; arsenite(3-) [PMID 32406909]; cadmium atom [PMID 35301059]; dicrotophos [PMID 28302478]; dorsomorphin [PMID 27188386]; enzyme inhibitor [PMID 23301498]; ivermectin [PMID 32959892]; lead(0) [PMID 28903495]; methylmercury chloride [PMID 28001369]; phenylmercury acetate [PMID 26272509, 27188386]; quercetin [PMID 35688186]; testosterone [PMID 33359661]; valproic acid [PMID 21427059, 23179753, 25979313, 28001369, 29154799].
AAGAB is in a complex with G3BP1.